Pathway figure: Ferulago angulata activates intrinsic pathway of apoptosis in MCF-7 cells associated with G1 cell cycle arrest via involvement of p21/p27
Paper: Ferulago angulata activates intrinsic pathway of apoptosis in MCF-7 cells associated with G1 cell cycle arrest via involvement of p21/p27. Hamed Karimian, et al. Drug Des Devel Ther. 2014;8:1481-1497. PMC4179756, F13
Candidate Homo sapiens genes, from OCR of the figure and alias matching: XIAP, HTRA2, BAS

Caption: Illustration of the possible molecular pathway for the induced apoptosis triggered by FALHE.Abbreviations: FALHE, Ferulago angulata leaves hexane extract; IAP, inhibitors of apoptosis proteins; SMAC, second mitochondria-derived activator of caspases; XIAP, X-linked inhibitor of apoptosis protein; M, mitosis; G, gap; S, synthesis; CDK, cyclin-dependent kinases; FITC, fluorescein isothiocyanate.
